RPS3 (ribosomal protein S3)
Signalling relations curated in SPIKE. Organism: Homo sapiens.

- Member of: 40S ribosomal complex (complex); Ribosomal proteins (family)
- Interacts with: NDRG1 (Y2H) [PMID 17145710]; RBM10 (IP) [PMID 16713569]; RPL9 (IP) [PMID 16169070]; TRAF1 (Y2H) [PMID 14743216, 17145710]; TNFRSF1A (Y2H) [PMID 14743216, 17145710]; TNFRSF1B (Y2H) [PMID 14743216, 17145710]; NFKB2 (Y2H) [PMID 14743216, 17145710]; YWHAZ [PMID 15161933]; NEDD8 [PMID 18274552]; GRB2 (Y2H) [PMID 17145710]; PDLIM5 (IP) [PMID 16713569]; IKBKG (Y2H) [PMID 14743216, 17145710]; MAP3K14 (Y2H) [PMID 14743216, 17145710]; MAP3K7 (Y2H) [PMID 14743216, 17145710]; TRADD (Y2H) [PMID 14743216, 17145710]; RELA (Y2H) [PMID 14743216, 17145710]